Organism: Homo sapiens

Regulation collected from pathway and interaction resources:
- MEF2C (Myocyte-specific enhancer factor 2C) induces transcription of [this gene product] [Pavlidis2021; PMID 26101156]

Intercellular roles and location: intracellular

Target: AMPD1
Identifier: P23109
Protein name: AMP deaminase 1